RAG1 (recombination activating 1)
Oryctolagus cuniculus, UbiBrowser, known E3 ligase substrates

E3 family: RING

Substrates (1):
- RAG1 (recombination activating 1): PMID 22199232
